A KEGG ortholog group

Diseases
- Hereditary spastic paraplegia (H00266)
- Distal hereditary motor neuropathies (H00856)

Functional classification
- KEGG Orthology (KO) > Brite Hierarchies > Protein families: genetic information processing > Membrane trafficking
- KEGG Orthology (KO) > Brite Hierarchies > Protein families: genetic information processing > Chromosome and associated proteins
- Membrane trafficking > Endoplasmic reticulum (ER) - Golgi transport > Others > Others
- Chromosome and associated proteins > Eukaryotic type > Centrosome formation proteins > Spindle formation proteins

The ortholog described above: reticulon-2
KEGG ortholog K20722
Symbol: RTN2

Genes in model organisms
- Homo sapiens (human): RTN2
- Mus musculus (house mouse): Rtn2
- Rattus norvegicus (rat): Rtn2

Cross-references
- TC: 8.A.102

References
- Roebroek AJ et al. cDNA cloning, genomic organization, and expression of the human RTN2 gene, a member of a gene family encoding reticulons. Genomics 51:98-106 (1998) PMID:9693037
